Ortholog: GPI mannosyltransferase 3
KEGG ortholog K05286
Symbol: PIGB
EC: 2.4.1.-

Reactions catalysed:
Dolichyl phosphate D-mannose + G00148 <=> Dolichyl phosphate + G00149 (R05922)

Pathways:
Glycosylphosphatidylinositol (GPI)-anchor biosynthesis (map00563)
Metabolic pathways (map01100)

Modules:
GPI-anchor biosynthesis, core oligosaccharide (M00065)

Diseases:
Early infantile epileptic encephalopathy (H00606)
Inherited glycosylphosphatidylinositol deficiencies (H01489)

Functional classification:
KEGG Orthology (KO) > Brite Hierarchies > Protein families: metabolism > Glycosyltransferases
Glycosyltransferases > GPI-anchor biosynthesis > Core oligosaccharide
Glycosyltransferase reactions [br08203.html] > Mannosyltransferase reactions

Genes in model organisms:
Homo sapiens (human): PIGB
Mus musculus (house mouse): Pigb
Drosophila melanogaster (fruit fly): PIG-B
Caenorhabditis elegans (nematode): pigb-1
Saccharomyces cerevisiae (budding yeast): GPI10
Arabidopsis thaliana (thale cress): AT5G14850
Rattus norvegicus (rat): Pigb
Danio rerio (zebrafish): pigb
Schizosaccharomyces pombe (fission yeast): gpi10
Oryza sativa japonica (Japanese rice): 4324190, 4328046

Cross-references:
GO: 0004376
CAZy: GT22

References:
Takahashi M et al. PIG-B, a membrane protein of the endoplasmic reticulum with a large lumenal domain, is involved in transferring the third mannose of the GPI anchor. EMBO J 15:4254-61 (1996) PMID:8861954
